CDC10, septin CDC10 (Saccharomyces cerevisiae S288c)
====================================================

Lipid-related gene in the LIPID MAPS Proteome Database (LMP007085). Gene ID 850358. UniProt P25342.

Synonyms: -
Function: Septins are GTPases involved in cytokinesis that assemble early in the cell cycle as a patch at the incipient bud site and form a ring approximate 15 minutes before bud emergence, which transforms into an hour-glass shaped collar of cortical filaments that spans both sides of the mother-bud neck. This collar persists until just before cytokinesis, when it splits into two rings that occupy opposite sides of the neck. The septins at the bud neck serve as a structural scaffold that recruits different components involved in diverse processes at specific stages during the cell cycle. Many proteins bind asymmetrically to the septin collar. The septin assembly is regulated by protein kinases GIN4 and/or CLA4. May act by recruiting MYO1 and HOF1, a protein involved in septation, to the site of cleavage. Septins are also involved in cell morphogenesis, bud site selection, chitin deposition, cell cycle regulation, cell compartmentalization and spore wall formation.
Similarity: Belongs to the TRAFAC class TrmE-Era-EngA-EngB-Septin- like GTPase superfamily. Septin GTPase family
Similarity: Belongs to the TRAFAC class TrmE-Era-EngA-EngB-Septin- like GTPase superfamily. Septin GTPase family. {ECO:0000305}.
Similarity: Contains 1 septin-type G (guanine nucleotide-binding) domain
Similarity: Contains 1 septin-type G (guanine nucleotide-binding) domain. {ECO:0000305}.
Subcellular Location: Membrane {ECO:0000269 PubMed:14562095}; Peripheral membrane protein {ECO:0000269 PubMed:14562095}. Bud neck {ECO:0000269 PubMed:14562095}. Note=Present at the bud neck during cell division. Probably interacts with phosphoinosides such as phosphatidylinositol 4-phosphate or phosphatidylinositol 5- phosphate.
Subcellular Location: Membrane ; Peripheral membrane protein . Bud neck . Note=Present at the bud neck during cell division. Probably interacts with phosphoinosides such as phosphatidylinositol 4-phosphate or phosphatidylinositol 5- phosphate.
Subunit: Component of the septin complex which consists of CDC3, CDC10, CDC11, CDC12 and probably SHS1 and rearranges to a cortical collar of highly ordered filaments at the mother-bud-neck. A complex formed by CDC3, CDC10, CDC11 and CDC12 is capable of forming long filaments in vitro and the components seem to be present in a 2:2:2:2 arrangement in vivo. The filaments are proposed to be formed by the end-to-end polymerization of CDC3- CDC12-CDC11 complexes with CDC10 serving as a bridge to bundle the polymers into paired filaments. Component of the GIN4 complex composed of at least BNI5, CDC3, CDC10, CDC11, CDC12, GIN4, NAP1 and SHS1. Self-associates. Interacts with SYP1. {ECO:0000269 PubMed:12058072, ECO:0000269 PubMed:12665577, ECO:0000269 PubMed:18791237, ECO:0000269 PubMed:9813094}.
GO function: 1-phosphatidylinositol binding (IDA); GTPase activity (IDA); GTP binding (IEA); protein complex scaffold (IDA); structural molecule activity (IDA)
GO process: exit from mitosis (IMP); GTP catabolic process (IDA); maintenance of cell polarity (IC); septin ring assembly (IMP); sporulation (IDA)
GO component: ascospore-type prospore (IDA); cellular bud neck septin ring (IDA); mating projection base (IDA); meiotic spindle (IDA); prospore membrane (IDA); septin complex (IDA); septin filament array (IDA); spindle microtubule (IDA)
Domains: Cell_div_GTP-bd; P-loop containing nucleoside triphosphate hydrolase; Septin